Pathway figure: Slippery Signaling: Palmitoylation-dependent Control of Neuronal Kinase Localization and Activity
Paper: Slippery Signaling: Palmitoylation-dependent Control of Neuronal Kinase Localization and Activity. Audrey Montersino, et al. Mol Membr Biol. ;32(5-8):179-188. PMC5002227, Figure 2

Caption: Left panel: Palmitoyl-LIMK1 on the dendritic spine membrane is phosphorylated and activated via a pathway that involves membrane-bound upstream activators such as Rac, Cdc42 (which is also palmitoylated) and PAK. In contrast, any non-palmitoylated LIMK1 in the spine ‘core’ remains inactive. This palmitoylation-dependent control of LIMK1 localization and activity may facilitate juxtamembrane phosphorylation and inactivation of cofilin, thus allowing spine-specific, and perhaps even sub-spine, control of actin dynamics. Right panel: Elevated synaptic activity triggers Rac/Cdc42/PAK activation and recruitment of additional cofilin to spines (, ). Both these events are required for activity-dependent spine enlargement, which also depends on palmitoyl-LIMK1 (). Control of sub-spine actin polymerization by this signaling pathway may provide the force required for the enlargement of specific spines that is frequently observed during LTP.
